Organism: Azobacteroides pseudotrichonymphae genomovar. CFP2

Sub-pathway: chorismate from D-erythrose 4-phosphate and phosphoenolpyruvate
Step 5 of 7: Shikimate kinase, gene aroK (CFPG_199), UniProt B6YQJ0, EC 2.7.1.71
  shikimate + ATP = 3-phosphoshikimate + ADP + H(+) [RHEA:13121]
  Cofactors: Mg(2+)
  Location: Cytoplasm
  Evidence for the pathway: by sequence model
Step 7 of 7: Chorismate synthase, gene aroC (CFPG_655), UniProt B6YRU6, EC 4.2.3.5
  5-O-(1-carboxyvinyl)-3-phosphoshikimate = chorismate + phosphate [RHEA:21020]
  Cofactors: FMNH2
  Evidence for the pathway: by sequence model

Pathway: chorismate biosynthesis (metabolic intermediate biosynthesis) in Azobacteroides pseudotrichonymphae genomovar. CFP2.
